Reaction: UDP (MNXM1102128) + flavanone 7-O-beta-D-glucoside (MNXM6134) = UDP-alpha-D-glucose (MNXM1364019) + a flavanone (MNXM729999)
Not balanced or not checked.
Compounds:
- UDP (MNXM1102128; chebi:58223), C9H11N2O12P2, charge -3, SMILES O=C1C=CN([C@@H]2O[C@H](COP(=O)([O-])OP(=O)([O-])[O-])[C@@H](O)[C@H]2O)C(=O)N1
- flavanone 7-O-beta-D-glucoside (MNXM6134; chebi:27590), C21H22O8, charge 0, SMILES O=C1CC(C2=CC=CC=C2)OC2=C1C=CC(O[C@@H]1O[C@H](CO)[C@@H](O)[C@H](O)[C@H]1O)=C2
- UDP-alpha-D-glucose (MNXM1364019; chebi:58885), C15H22N2O17P2, charge -2, SMILES O=C1C=CN([C@@H]2O[C@H](COP(=O)([O-])OP(=O)([O-])O[C@H]3O[C@H](CO)[C@@H](O)[C@H](O)[C@H]3O)[C@@H](O)[C@H]2O)C(=O)N1
- a flavanone (MNXM729999; chebi:28863), C15H2O2*10, charge 0, SMILES [*]C1=C([*])C([*])=C(C2OC3=C(C(=O)C2[*])C([*])=C([*])C([*])=C3[*])C([*])=C1[*]

The same reaction in each source database:
- ModelSEED: FLAVANONES + UDP-GLUCOSE = UDP + FLAVANONE-7-O-GLUCOSIDES
- ModelSEED: UDP-glucose + FLAVANONES = UDP + FLAVANONE-7-O-GLUCOSIDES

Names: UDP-glucose:flavanone 7-O-beta-D-glucosyltransferase; 2.4.1.185-RXN.c; flavanone 7-O-beta-glucosyltransferase; hesperetin 7-O-glucosyl-transferase; naringenin 7-O-glucosyltransferase; uridine diphosphoglucose-flavanone 7-O-glucosyltransferase
EC numbers: 2.4.1.185 (flavanone 7-O-beta-glucosyltransferase)
Source identifiers: ModelSEED rxn17547, ModelSEED rxn41850
MetaNetX MNXR174099
